KIAA0586
Organism: Homo sapiens
Identifier: Q9BVV6
Protein name: Protein TALPID3

Regulation collected from pathway and interaction resources:
MIB1 (E3 ubiquitin-protein ligase MIB1) inhibits KIAA0586 [SIGNOR; PMID 27146717]
AR (Androgen receptor) regulates transcription of KIAA0586 [HTRIdb; PMID 20610535]
FOXP3 (Forkhead box protein P3) regulates transcription of KIAA0586 [HTRIdb; PMID 20554955]

Intercellular roles and location: intracellular